A drug

[Properties]
Formula: (C31H48O6)2. H2O
Exact mass: 1050.7007
Mol weight: 1051.43

[Efficacy]
Antibacterial, Protein biosynthesis inhibitor

[Interactions]
Drug interaction

This drug is Fusidic acid hemihydrate.
KEGG drug D08003
Also called: Fucithalmic (TN)

[Classification]
Anatomical Therapeutic Chemical (ATC) classification > D DERMATOLOGICALS > D06 ANTIBIOTICS AND CHEMOTHERAPEUTICS FOR DERMATOLOGICAL USE > D06A ANTIBIOTICS FOR TOPICAL USE > D06AX Other antibiotics for topical use > D06AX01 Fusidic acid
Anatomical Therapeutic Chemical (ATC) classification > D DERMATOLOGICALS > D09 MEDICATED DRESSINGS > D09A MEDICATED DRESSINGS > D09AA Medicated dressings with antiinfectives > D09AA02 Fusidic acid
Anatomical Therapeutic Chemical (ATC) classification > J ANTIINFECTIVES FOR SYSTEMIC USE > J01 ANTIBACTERIALS FOR SYSTEMIC USE > J01X OTHER ANTIBACTERIALS > J01XC Steroid antibacterials > J01XC01 Fusidic acid
Anatomical Therapeutic Chemical (ATC) classification > S SENSORY ORGANS > S01 OPHTHALMOLOGICALS > S01A ANTIINFECTIVES > S01AA Antibiotics > S01AA13 Fusidic acid
Antimicrobials > Antibacterials > Protein biosynthesis inhibitor > Other protein biosynthesis inhibitor

[Comment]
Steroid
ATC code: D06AX01 D09AA02 J01XC01 S01AA13
Chemical structure group: DG00398
Product (DG00398): D00213<JP>

[Cross-references]
PubChem: 96024696
LigandBox: D08003
